Effect of different doses of EFV on the cerebral sterol profile in mice (n = 3 per dose and time point) when the drug is delivered by gavage
Pharmacologic Stimulation of Cytochrome P450 46A1 and Cerebral Cholesterol Turnover in Mice. Natalia Mast, et al. J Biol Chem. 2014 Feb 7;289(6):3529-3538. PMC3916554, F8

Effect of different doses of EFV on the cerebral sterol profile in mice (n = 3 per dose and time point) when the drug is delivered by gavage. Thin gray lines correspond to the 2-week treatment (2-wk Tx), whereas thick black lines reflect the 4-week treatment (4-wk Tx). The percentages of the sterol change relative to the untreated control are also shown, as is a scheme of the cholesterol biosynthesis pathway. *, p < 0.05; **, p < 0.01; ***, p < 0.001.
